Curated model of A. baumannii ATCC 19606 (BioModels MODEL2406250008): Glycine, serine and threonine metabolism; rn01100 Metabolic pathways
Organism: Acinetobacter baumannii ATCC 19606 = CIP 70.34 = JCM 6841
3 reactions and 4 genes.

1. Choline:NADH oxidoreductase (R08557), EC 1.1.1.1
   Choline + NAD+ → Betaine aldehyde + NADH + H+  (cytoplasm)
   Genes: PROKKA_01337 or PROKKA_00692

2. Glycine betaine:NAD+ oxidoreductase (R02565), EC 1.2.1.8
   Betaine aldehyde + NAD+ + H2O → Betaine + NADH + 2 H+  (cytoplasm)
   Genes: PROKKA_00190 or PROKKA_03312

3. p-Cumic alcohol:NADP+ oxidoreductase (R02566), EC 1.2.1.8
   H2O + NADP+ + Betaine aldehyde → NADPH + 2 H+ + Betaine  (cytoplasm)
   Genes: PROKKA_03312

Genes: PROKKA_00190, PROKKA_03312, PROKKA_01337, PROKKA_00692